Relations of Homo sapiens IGF2BP2-AS1 in Comparative Toxicogenomics Database, through Pathway Commons

IGF2BP2-AS1 is affected by Lactic Acid [PMID 30851411]; propofol [PMID 35238236].